Scribble_complex_DLG4-LLGL2_variant
Type: complex
Organism: Homo sapiens
Identifier: SIGNOR-C505
Members: DLG4, SCRIB, LLGL2

Targets:
1. Scribble_complex_DLG4-LLGL2_variant (complex) up-regulates Cell_polarity (phenotype) (indirect). PMID 23397623